# Cobalamin regulon

Organism: Bradyrhizobium sp. BTAi1
Source: RegPrecise 3
Regulator type: RNA regulatory element
Size: 10 genes in 3 operons
Method: comparative genomics reconstruction; positions are relative to the first gene's start codon

Regulated operons:
- hupE-cfrX-cobW-cobN-cobG-cbiC-cbiL-cbiH. Element: GTATCTAACAGGATG... at -310 (score 126.6). Genes: hupE (BBta_3141): HupE-UreJ family cobalt transporter; cfrX (BBta_3142): Predicted metal-binding protein; cobW (BBta_3143): CobW GTPase involved in cobalt insertion for B12 biosynthesis; cobN (BBta_3144): CobN component of cobalt chelatase involved in B12 biosynthesis; cobG (BBta_3145): Cobalamin biosynthesis protein CobG; cbiC (BBta_3146): Cobalt-precorrin-8x methylmutase (EC 5.4.1.2); cbiL (BBta_3147): Cobalt-precorrin-2 C20-methyltransferase (EC 2.1.1.130); cbiH (BBta_3148): Cobalt-precorrin-3b C17-methyltransferase.
- btuB. Element: CCTACTGTGATGGTG... at -326 (score 134.7). Genes: btuB (BBta_6080): Outer membrane vitamin B12 receptor BtuB.
- btuB. Element: CCTACTGTGATGACG... at -327 (score 42.6). Genes: btuB (BBta_6079): Outer membrane vitamin B12 receptor BtuB.

Biological process: Cobalamin biosynthesis
Effector: Adenosylcobalamin
Regulator family: RF00174
Regulog: Cobalamin - Rhizobiales
